Curated chemical-gene interactions, Comparative Toxicogenomics Database
Organism: Lates calcarifer

The compound results in increased expression of mRNA:
- HAMP, HAMP2 (PMID 21664976)

Compound: lipopolysaccharide, E coli O55-B5 (MeSH C482199)
